RPS19 (Homo sapiens): relations recorded in PhosphoSitePlus

RPS19 has its phosphorylation controlled by CAMK1 [PMID 19200342]; PRKACA [PMID 19200342].